A KEGG ortholog group

## Pathways
Endocytosis (map04144)

## Functional classification
KEGG Orthology (KO) > Brite Hierarchies > Protein families: genetic information processing > Membrane trafficking
KEGG Orthology (KO) > Brite Hierarchies > Protein families: signaling and cellular processes > GTP-binding proteins
Membrane trafficking > Protein recycling > Rab GTPases and associated proteins > Rab GTPases
GTP-binding proteins > Small (monomeric) G-proteins > Rab Family > Rab5/17/22/31 [OT]

Name of this ortholog: Ras-related protein Rab-22
KEGG ortholog K07891
Symbol: RAB22

## Genes in model organisms
Homo sapiens (human): RAB31, RAB22A
Mus musculus (house mouse): Rab31, Rab22a
Rattus norvegicus (rat): Rab31, Rab22a
Danio rerio (zebrafish): rab22a, rab31

## References
Zhu H et al. Rabex-5 is a Rab22 effector and mediates a Rab22-Rab5 signaling cascade in endocytosis. Mol Biol Cell 20:4720-9 (2009) doi:10.1091/mbc.E09-06-0453
Weigert R et al. Rab22a regulates the recycling of membrane proteins internalized independently of clathrin. Mol Biol Cell 15:3758-70 (2004) doi:10.1091/mbc.E04-04-0342
Rodriguez-Gabin AG et al. Interaction of Rab31 and OCRL-1 in oligodendrocytes: its role in transport of mannose 6-phosphate receptors. J Neurosci Res 88:589-604 (2010) doi:10.1002/jnr.22236
